MIBiG BGC0000083: lactimidomycin, 8,9-dihydrolactimidomycin, 8-hydroxy-8,9-dihydrolactidomycin, 17-hydroxy-8-desmethoxy-isomigrastatin

Organism: Streptomyces amphibiosporus (NCBI taxon 221586)
Biosynthetic class: PKS, Type I
Locus: GQ274954.1. Evidence linking the locus to the compound: Knock-out studies
Annotation: completeness complete, quality questionable.

Compounds
- lactimidomycin: C26H35NO6, 457.2464 Da; SMILES C[C@@H](\C=C(/C)C1OC(=O)\C=C\CC\C=C\C=C/[C@@H]1C)C(=O)C[C@H](O)CC1CC(=O)NC(=O)C1; bioactivity: antifungal, antiviral, cytotoxic, inhibitor; database ids npatlas:NPA010776, pubchem:11669726
- 8,9-dihydrolactimidomycin: C26H37NO6, 459.2621 Da; SMILES C[C@@H](\C=C(/C)[C@@H]1OC(=O)\C=C\CC\C=C\CC[C@@H]1C)C(=O)C[C@H](O)CC1CC(=O)NC(=O)C1; bioactivity: antifungal, antiviral, cytotoxic; database ids npatlas:NPA08448
- 8-hydroxy-8,9-dihydrolactidomycin: C26H37NO7, 475.2570 Da; SMILES C[C@@H](\C=C(/C)[C@@H]1OC(=O)\C=C\CC\C=C\[C@@H](O)C[C@@H]1C)C(=O)C[C@H](O)CC1CC(=O)NC(=O)C1; bioactivity: antifungal, antiviral, cytotoxic; database ids npatlas:NPA07411
- 17-hydroxy-8-desmethoxy-isomigrastatin: C26H37NO7, 475.2570 Da; SMILES C[C@@H](\C=C(/C)[C@@H]1OC(=O)\C=C\CC\C=C\C[C@@H](O)[C@@H]1C)C(=O)C[C@H](O)CC1CC(=O)NC(=O)C1; bioactivity: antifungal, antiviral, cytotoxic; database ids npatlas:NPA013831

Genes, in cluster order
- ltmB (ACY01397.1; 565 aa, + strand): trans-acting acyl transferase/thioesterase fusion protein. predicted role: biosynthetic; domain order PKS_AT - Thioesterase
- ltmC (ACY01398.1; 84 aa, + strand): acyl carrier protein. predicted role: biosynthetic, additional; domain order PP-binding
- ltmD (ACY01399.1; 656 aa, + strand): amidotransferase. predicted role: biosynthetic, additional; domains GATase_7, Asn_synthase
- ltmE (ACY01400.1; 3436 aa, + strand): AT-less polyketide synthase. role: scaffold biosynthesis (shown by knock-out); domain order PKS_KS(Trans-AT-KS) - Trans-AT_docking - PKS_DH2 - PKS_KR - PKS_PP - PKS_KS(Trans-AT-KS) - Trans-AT_docking - ACP - PKS_KS(Trans-AT-KS) - Trans-AT_docking
- ltmF (ACY01401.1; 8360 aa, + strand): AT-less polyketide synthase. predicted role: biosynthetic; domain order PKS_KR - PKS_PP - PKS_KS(Trans-AT-KS) - Trans-AT_docking - PKS_PP - PKS_KS(Trans-AT-KS) - PKS_DH2 - PKS_KR - cMT - PP-binding - PKS_KS(Trans-AT-KS) - Trans-AT_docking - PKS_KR - cMT - PKS_PP - PKS_KS(Trans-AT-KS) - PKS_DHt - PKS_KS(Trans-AT-KS) - Trans-AT_docking - PKS_DH2 - PKS_KR - PKS_PP - PKS_PP - PKS_KS(Trans-AT-KS) - Trans-AT_docking - PKS_DH2
- ltmG (ACY01402.1; 2098 aa, + strand): AT-less polyketide synthase. predicted role: biosynthetic; domain order PKS_PP - PKS_KS(Trans-AT-KS) - Trans-AT_docking - PKS_DH2 - PKS_KR - PP-binding - Thioesterase
- ltmH (ACY01403.1; 768 aa, + strand): trans-acting acyl transferase/oxidoreductase fusion protein. role: scaffold biosynthesis (shown by knock-out); domain order PKS_AT
- ltmK (ACY01404.1; 418 aa, + strand): Cytochrome P450 desaturase. role: tailoring (shown by knock-out); domains p450
- ltmL (ACY01405.1; 247 aa, - strand): phosphopantetheinyl transferase. predicted role: biosynthetic, additional; domain order ACPS

Assembly line
Module 0 on ltmC (PKS trans at starter): ACP
Module 1 on ltmE (PKS trans at): ketosynthase - dehydratase - ketoreductase - ACP
Module 2 on ltmE (PKS trans at): ketosynthase - branching - ACP
Module 3 on ltmE, ltmF (PKS trans at): ketosynthase - ketoreductase (stereochemistry A) - ACP
Module 4 on ltmF (PKS trans at): ketosynthase - ACP
Module 5 on ltmF (PKS trans at): ketosynthase - dehydratase - ketoreductase - methyltransferase - ACP
Module 6 on ltmF (PKS trans at): ketosynthase - ketoreductase (stereochemistry B) - methyltransferase - ACP
Module 7 on ltmF (PKS trans at): ketosynthase
Module 8 on ltmF (PKS trans at): ketosynthase - dehydratase - ketoreductase - ACP - ACP
Module 9 on ltmF, ltmG (PKS trans at): ketosynthase - dehydratase - ACP
Module 10 on ltmG (PKS trans at): ketosynthase - dehydratase - ketoreductase - ACP

References: PMID 25405956, PMID 17997563